Pathway figure: Brain insulin resistance in Alzheimer’s disease and its potential treatment with GLP-1 analogs
Paper: Brain insulin resistance in Alzheimer’s disease and its potential treatment with GLP-1 analogs. Konrad Talbot. Neurodegener Dis Manag. ;4(1):31-40. PMC4465775, F1

Caption: Insulin binding to the α-chains of the IR triggers pY of the β-chains of the receptor inside neurons. Thus activated, the IR binds and tyrosine phosphorylates IRS-1. This leads to activation of PI3K, then Akt and thereafter diverse downstream signaling molecules. (A–G) The sequence of steps likely to inhibit this pathway in AD. (A) Aβ oligomers and protofibrils activate microglial cells, (B) which consequently secrete a number of proinflammatory cytokines, including IL-1β, IL-6 and TNF-α. (C) Via their receptors on neurons, each of these cytokines activate one or more of three major IRS-1 serine kinases, JNK, IKK and ERK. (D) Each of these kinases phosphorylate one or more IRS-1 sites, including S312, S616 and/or S636/639 (S307, S612 and S632/635 in rodents, respectively). For simplicity, S636/639 in this review is simply called S636. Such phosphorylation, which is abnormally high in cerebral pyramidal cells of Alzheimer’s disease cases, inhibits IRS-1 interactions with the (E) IR upstream and (F) with PI3K downstream, thereby inhibiting transmission of insulin signals to downstream targets such as GSK-3 and mTOR complex 1. (G) Serine phosphorylation of IRS-1 can also promote its sequestration and/or degradation. (E–G) These last three events lead to insulin resistance, which is known to impair clearance of extracellular Aβ [], presumably leading to further insulin resistance through the steps shown here. Aβ: Amyloid-β; IR: Insulin receptor; pY: Tyrosine phosphorylation.
